CACNA1B (calcium channel, voltage-dependent, N type, alpha 1B subunit)
Signalling relations curated in SPIKE. Organism: Homo sapiens.

- Interacts with: PDLIM5 (IP) [PMID 16713569]; APBA1 [PMID 16007100]; GPR153 (IP) [PMID 17353931]; MRFAP1 (Y2H) [PMID 17145710]